coral bioluminescence (MetaCyc pathway; reactions matched in BKMS-react)

- Renilla-luciferin sulfotransferase (EC 2.8.2.10): 3'-phosphoadenylyl sulfate + Renilla luciferin = adenosine 3',5'-bisphosphate + luciferyl sulfate
   note: natural substrates
   ids: KEGG R03138; MetaCyc RENILLA-LUCIFERIN-SULFOTRANSFERASE-RXN; BRENDA BR47916
- no enzyme assigned: coelenterazine + apo-[coelenterazine-binding protein] = coelenterazine-[coelenterazine-binding protein]
   note: natural substrates, protein
   ids: MetaCyc RXN-18858
- no enzyme assigned: coelenterazine-[coelenterazine-binding protein] + Ca2+ = coelenterazine + Ca2+-loaded apo-[coelenterazine-binding protein]
   note: natural substrates, protein
   ids: MetaCyc RXN-18859
- no enzyme assigned: coelenterazine + dioxygen = coelenterazine dioxetanone
   note: natural substrates
   ids: MetaCyc RXN-18875
- no enzyme assigned: coelenterazine dioxetanone = excited coelenteramide monoanion + CO2 + H+
   note: natural substrates
   ids: MetaCyc RXN-18866
- no enzyme assigned: excited coelenteramide monoanion + ground state green fluorescent protein + H+ = excited state green fluorescent protein + coelenteramide
   note: natural substrates, protein
   ids: MetaCyc RXN-18867
- no enzyme assigned: excited state green fluorescent protein = ground state green fluorescent protein + hnu
   note: natural substrates, generic, protein
   ids: MetaCyc RXN-18865
Gene names in square brackets are Swiss-Prot proteins with that EC number.